Reaction: 3-hydroxy-(6Z,9Z,12Z)-hexadecatrienoyl-CoA = (2E,6Z,9Z,12Z)-hexadecatetraenoyl-CoA + H2O
Not balanced or not checked.
Compounds:
- 3-hydroxy-(6Z,9Z,12Z)-hexadecatrienoyl-CoA (MNXM1091793; biggM:3hhd6912coa)
- (2E,6Z,9Z,12Z)-hexadecatetraenoyl-CoA (MNXM1093105; biggM:hd26912coa)
- H2O (WATER; mnx:WATER), H2O, charge 0, SMILES [H]O[H]

The same reaction in each source database:
- BiGG: 3-hydroxy-(6Z,9Z,12Z)-hexadecatrienoyl-CoA = H2O H2O + (2E,6Z,9Z,12Z)-hexadecatetraenoyl-CoA

Names: Enoyl-CoA hydratase (16:4(2E,6Z,9Z,12Z))

Source identifiers: BiGG ECH164_2E6Z9Z12Z_m
MetaNetX MNXR156066
